Activation, PI3K
Key event 1310, AOP-Wiki

Level of organisation: Molecular

Part of:
- G protein-coupled estrogen receptor 1 (GPER) signal pathway in the lipid metabolism disrupting effects (AOP 401, as key event)